4-O-demethylbarbatate (cpd47011) in ModelSEED biochemistry

formula C18H17O7, charge -1, mass 345.328; SMILES Cc1cc(O)c(C)c(O)c1C(=O)Oc1cc(C)c(C(=O)[O-])c(O)c1C; InChIKey COUKTHZXLGYKPK-UHFFFAOYSA-M

Synonyms: 4-O-demethylbarbatic acid

MetaCyc CPD-25208

Formed in:
- H2O + 2 3-methylorsellinoyl-[pks] <=> H+ + 2 Polyketide-ACP-Proteins + 4-O-demethylbarbatate (rxn57817)
- 2 S-Adenosyl-L-methionine + 2 Acetyl-CoA + 3 H+ + 6 Malonyl-CoA => H2O + 8 CoA + 6 CO2 + 2 S-Adenosyl-homocysteine + 4-O-demethylbarbatate (rxn58875)
Consumed in:
- O2 + Reduced flavin + 4-O-demethylbarbatate <=> H2O + H+ + Flavin + proatranorin II (rxn57172)
- S-Adenosyl-L-methionine + 4-O-demethylbarbatate <=> S-Adenosyl-homocysteine + proatranorin I (rxn58374)